EC 1.4.1.3: glutamate dehydrogenase [NAD(P)+] (BRENDA) (part 2 of 11)

Reaction and mechanism:
- L-glutamate + H2O + NAD(P)+ = 2-oxoglutarate + NH3 + NAD(P)H + H+ (alternative order mechanism at pH 9.5); Bos taurus [Silverstein 1974]
- L-glutamate + H2O + NAD(P)+ = 2-oxoglutarate + NH3 + NAD(P)H + H+ (compulsory order mechanism at pH 8.8); Bos taurus [Silverstein 1974, Di Prisco 1974]
- L-glutamate + H2O + NAD(P)+ = 2-oxoglutarate + NH3 + NAD(P)H + H+ (kinetic data suggest either a rapid-equilibrium random mechanism or a compulsory mechanism with binding sequence NH4+, NAD(P)H, 2-oxoglutarate); dogfish [Electricwala 1979]
- L-glutamate + H2O + NAD(P)+ = 2-oxoglutarate + NH3 + NAD(P)H + H+ (mechanism); Bos taurus [Smith 1975, Rife 1980]

Natural substrates and products:
- the similarity in relative activation when both cofactors are present, combined with consistently greater GDH product formation from equimolar NADH than with NADPH, does not support the idea that there is a preferential utilization of NADPH by bovine GDH; Bos taurus [Treberg 2010]
- 2-oxoglutarate + NH3 + NAD(P)H + H+ <=> L-glutamate + H2O + NAD(P)+; Thermus thermophilus [Tomita 2019]
- L-glutamate + H2O + NAD(P)+ -> 2-oxoglutarate + NH3 + NAD(P)H + H+; Pyrococcus furiosus [Klump 1992]
- L-glutamate + H2O + NAD(P)+ <=> 2-oxoglutarate + NH3 + NAD(P)H (enzyme for the main route for ammonia assimilation at low concentrations of ammonia); Bacteroides fragilis [Yamamoto 1987b]
- L-glutamate + H2O + NAD(P)+ <=> 2-oxoglutarate + NH3 + NAD(P)H + H+; Thermus thermophilus, Homo sapiens [Tomita 2019, Plaitakis 2017, Dimovasili 2021]
- L-glutamate + H2O + NAD+ <=> 2-oxoglutarate + NH3 + NADH + H+; Mus musculus, Mus musculus C57BL/6J x SJL, Haemonchus contortus, Teladorsagia circumcincta, Thermus thermophilus, Homo sapiens, Bos taurus, Arabidopsis thaliana [Bao 2009, Umair 2012, Tomita 2011, BRENDA reference 725866, Treberg 2010, Suzuki 2021]
- L-glutamate + H2O + NAD+ => 2-oxoglutarate + NH3 + NADH + H+; uncultured bacterium [Amenabar 2012]
- L-glutamate + H2O + NADP+ <=> 2-oxoglutarate + NH3 + NADPH + H+; Mus musculus, Mus musculus C57BL/6J x SJL, Haemonchus contortus, Teladorsagia circumcincta, Thermus thermophilus, Homo sapiens, Bos taurus, Arabidopsis thaliana [Bao 2009, Umair 2012, Tomita 2011, BRENDA reference 725866, Treberg 2010, Suzuki 2021]
- L-glutamate + H2O + NADP+ => 2-oxoglutarate + NH3 + NADPH + H+; uncultured bacterium [Amenabar 2012]

Substrates and products:
- in vitro, the thermodynamic equilibrium of mammalian GDH favors glutamate synthesis. Because the GDH-catalyzed reaction is reversible, its direction is expected to depend on the concentration of the substrates and the affinity of the enzyme (Km value) for these substrates. In addition to substrate concentrations, the GDH catalysis is affected by the pH, the ionic strength and the composition of the buffer; Homo sapiens [Plaitakis 2017]
- no activity in the amination reaction direction with NADH or NADPH, 2-oxoglutarate and ammonia; uncultured bacterium [Amenabar 2012]
- the glutamate formation activity is 3fold higher than the glutamate deamination activity; Haemonchus contortus [Umair 2012]
- 2-aminobutyrate + H2O + NADP+ -> 2-oxobutyrate + NH3 + NADPH (3% of activity with L-glutamate); Bacteroides fragilis [Yamamoto 1987a]
- 2-oxoglutarate + NAD(P)H + NH3 -> L-glutamate + NAD(P)+ + H2O; Bos taurus, Homo sapiens [Forde 2005, Kanavouras 2009, Zaganas 2009]
- 2-oxoglutarate + NADH + NH3 -> L-glutamate + NAD+ + H2O; Bos taurus, Rattus norvegicus, Homo sapiens [McCarthy 1985, Ottolina 1990, Lee 1999, Yoon 2002a, Yang 2003, Jang 2003, Lee 2003, Yang 2004, Kim 2003, Zaganas 2002a, Zhang 2004, Plaitakis 2003, Choi 2005]
- 2-oxoglutarate + NADH + NH3 => L-glutamate + NAD+ + H2O (no activity with NAD+ as cofactor); Pyrococcus horikoshii [Wang 2003]
- 2-oxoglutarate + NADPH + NH3 -> L-glutamate + NADP+ + H2O; Homo sapiens [Zaganas 2002b]
- 2-oxoglutarate + NADPH + NH3 <=> L-glutamate + NADP+ + H2O; Saccharolobus solfataricus [Consalvi 1993]
- 2-oxoglutarate + NH3 + NADH + H+ <=> L-glutamate + H2O + NAD+; Pisum sativum, Lemna minor, Glycine max, Cereibacter sphaeroides, Azospirillum brasilense, Bacteroides fragilis, Chlamydomonas reinhardtii, Xenopus laevis, Sphagnum fallax, Pyrococcus, Thermus thermophilus [Tsenova 1972, Ehmke 1976, Mc Kenzie 1981a, Engelhardt 1978, Maulik 1986, Yamamoto 1987a, Saito 1988, Moyano 1992, Lee 1974, Heeschen 1997, Rahman 1998, Tomita 2019]
- 2-oxoglutarate + NH3 + NADH + H+ <=> L-glutamate + H2O + NAD+ (NH4Cl used in enzyme assay); Azospirillum brasilense, Bacteroides fragilis, Parabacteroides distasonis, Bacteroides ovatus, Phocaeicola vulgatus, Xenopus laevis, Sphagnum fallax [Maulik 1986, Yamamoto 1987a, Yamamoto 1987b, Saito 1988, Lee 1974, Heeschen 1997]
- 2-oxoglutarate + NH3 + NADH + H+ NH4Cl used in enzyme assay; products: L-glutamate + H2O + NAD+; Bos taurus [McCarthy 1985]
- 2-oxoglutarate + NH3 + NADH -> L-glutamate + H2O + NAD+; Saccharolobus solfataricus [Schinkinger 1991]
- 2-oxoglutarate + NH3 + NADH <=> L-glutamate + H2O + NAD+; Salinibacter ruber, Homo sapiens [Bonete 2003, Yang 2005]
- 2-oxoglutarate + NH3 + NADH <=> L-glutamate + H2O + NAD+ (specific activity in the presence of NADH is about 30% of that with NADPH); Saccharolobus solfataricus [Consalvi 1991]
- 2-oxoglutarate + NH3 + NADPH + H+ -> L-glutamate + H2O + NADP+; Thermococcus kodakarensis [Abd Rahman 1997]
- 2-oxoglutarate + NH3 + NADPH + H+ <=> L-glutamate + H2O + NADP+; Salinibacter ruber, Thermus thermophilus [Bonete 2003, Tomita 2019]
- 2-oxoglutarate + NH3 + NADPH + H+ <=> L-glutamate + H2O + NADP+ (NH4Cl used in enzyme assay); Azospirillum brasilense [Maulik 1986]
- 2-oxoglutarate + NH3 + NADPH + H+ NH4Cl used in enzyme assay; products: L-glutamate + H2O + NADP+; Bos taurus [McCarthy 1985]
- 2-oxoglutarate + NH3 + NADPH <=> L-glutamate + H2O + NADP+; Saccharolobus solfataricus [Consalvi 1991]
- alanine + H2O + NAD(P)+ -> pyruvate + NH3 + NAD(P)H; Bos taurus [Silverstein 1974]
- alanine + H2O + NAD(P)+ -> pyruvate + NH3 + NAD(P)H (very low activity); Gallus gallus, Homo sapiens, Rattus norvegicus, Sus scrofa, Bos taurus, Lithobates catesbeianus, Auxenochlorella pyrenoidosa, Squalus acanthias, Acholeplasma laidlawii, Thunnus thynnus [Smith 1975]
- homocysteinesulfinate + H2O + NAD(P)+ -> ?; Bos taurus [Smith 1975]
- L-glutamate + H2O + 2-azido-NAD+ -> 2-oxoglutarate + NH3 + 2-azido-NADH; Bos taurus [Kim 1990]
- L-glutamate + H2O + N6-(2-aminoethyl)-NAD(P)+ -> 2-oxoglutarate + NH3 + N6-(2-aminoethyl)-NAD(P)H; Bos taurus [Ottolina 1990]
- L-glutamate + H2O + N6-(2-aminoethyl)-NAD+ <=> 2-oxoglutarate + NH3 + N6-(2-aminoethyl)-NADH + H+; Bos taurus [Ottolina 1990]
- L-glutamate + H2O + N6-(2-hydroxy-3-trimethylammoniumpropyl)-NAD+ -> 2-oxoglutarate + NH3 + N6-(2-hydroxy-3-trimethylammoniumpropyl)-NADH; Bos taurus [Ottolina 1990]
- L-glutamate + H2O + N6-(2-hydroxy-3-trimethylammoniumpropyl)-NAD+ <=> 2-oxoglutarate + NH3 + N6-(2-hydroxy-3-trimethylammoniumpropyl)-NADH + H+; Bos taurus [Ottolina 1990]
- L-glutamate + H2O + N6-(3-sulfonatopropyl)-NAD+ -> 2-oxoglutarate + NH3 + N6-(2-sulfonatopropyl)-NADH; Bos taurus [Ottolina 1990]
- L-glutamate + H2O + N6-poly(ethyleneglycol)-N6-(2-aminoethyl)-NAD+ <=> 2-oxoglutarate + NH3 + )poly(ethyleneglycol)-N6-(2-aminoethyl)-NADH + H+; Bos taurus [Ottolina 1990]
- L-glutamate + H2O + NAD(P)+ -> 2-oxoglutarate + NH3 + NAD(P)H; Homo sapiens, Thermus thermophilus, Thermus thermophilus HB27 / ATCC BAA-163 / DSM 7039 [Kravos 2008, Bolivar 2008]
- L-glutamate + H2O + NAD(P)+ -> 2-oxoglutarate + NH3 + NAD(P)H + H+; Homo sapiens, Bos taurus [Choi 2007b, Carrigan 2008, Bahi-Buisson 2008]
- L-glutamate + H2O + NAD(P)+ -> 2-oxoglutarate + NH3 + NADPH + H+; Homo sapiens [Choi 2007a, Kanavouras 2007]
- L-glutamate + H2O + NAD(P)+ <=> 2-oxoglutarate + NH3 + NAD(P)H; Gallus gallus, Homo sapiens, Rattus norvegicus, Sus scrofa, Lithobates catesbeianus, Auxenochlorella pyrenoidosa, Squalus acanthias, Acholeplasma laidlawii, Thunnus thynnus, Bos taurus, Pisum sativum, Anguilla anguilla, Lemna minor, Dictyostelium discoideum, Glycine max, Cereibacter sphaeroides, Bacillus subtilis, Bacillus subtilis PCI 219, dogfish, Bacteroides fragilis, Parabacteroides distasonis, Bacteroides ovatus, Phocaeicola vulgatus, Chlamydomonas reinhardtii, Pyrococcus furiosus, Xenopus laevis, Tenebrio molitor, Pyrococcus sp., Sphagnum fallax, Pyrococcus, Saccharolobus solfataricus, Urocitellus richardsonii [Smith 1975, Olson 1952, Tsenova 1972, Silverstein 1974, Hornby 1984, Tang 1992, Beattie 1984, Arnold 1971, Piszkiewicz 1971, Nemat-Gorgani 1977, Di Prisco 1975, Ehmke 1976, Langridge 1977, Veronese 1976, Mc Kenzie 1981a, Mc Kenzie 1981b, Engelhardt 1978, Kimura 1977, Electricwala 1979, Rife 1980, Graham 1985, McCarthy 1985, Kim 1990, Ottolina 1990, Yamamoto 1987a]
- L-glutamate + H2O + NAD(P)+ <=> 2-oxoglutarate + NH3 + NAD(P)H; further papers [Yamamoto 1987b, Saito 1988, Moyano 1992, Robb 1992, Lee 1974, Teller 1988, Rajas 1993, DiRuggiero 1993, Shoemaker 1993, Diruggiero 1995, Heeschen 1997, Rahman 1998, Choi 1999, Lee 1999, Ahn 2000, Thatcher 2001, Fang 2002]
- L-glutamate + H2O + NAD(P)+ <=> 2-oxoglutarate + NH3 + NAD(P)H (highly specific for 2-oxoglutarate and glutamate); Azospirillum brasilense, Saccharolobus solfataricus [Maulik 1986, Schinkinger 1991]
- L-glutamate + H2O + NAD(P)+ <=> 2-oxoglutarate + NH3 + NAD(P)H (rate of glutamate synthesis is several-fold higher than the rate for the reverse reaction); Bos taurus [Di Prisco 1974]
- L-glutamate + H2O + NAD(P)+ <=> 2-oxoglutarate + NH3 + NAD(P)H (very low activity with: leucine, alpha-aminobutyrate, valine, isoleucine and methionine); Bos taurus [Smith 1975]
- L-glutamate + H2O + NAD(P)+ <=> 2-oxoglutarate + NH3 + NAD(P)H + H+; Homo sapiens [Dimovasili 2021]
- L-glutamate + H2O + NAD+ -> 2-oxoglutarate + NH3 + NADH + H+; Homo sapiens, Rattus norvegicus, Pyrococcus furiosus [Choi 2008, Hamelin 2007, Klump 1992]
- L-glutamate + H2O + NAD+ <=> 2-oxoglutarate + NH3 + NADH + H+; Lemna minor, Cereibacter sphaeroides, Bacteroides fragilis, Xenopus laevis, Sphagnum fallax, Thermus thermophilus, Arabidopsis thaliana [Ehmke 1976, Engelhardt 1978, Yamamoto 1987a, Saito 1988, Lee 1974, Heeschen 1997, Tomita 2019, Suzuki 2021]
- L-glutamate + H2O + NADP+ -> 2-oxoglutarate + NH3 + NADPH + H+; Homo sapiens, Rattus norvegicus, Pyrococcus furiosus, Thermococcus litoralis, Thermococcus litoralis DSM 5473 [Choi 2008, Hamelin 2007, Klump 1992, Britton 1995, Lee 2002, Adams 2001]
- L-glutamate + H2O + NADP+ <=> 2-oxoglutarate + NH3 + NADPH; Saccharolobus solfataricus [Consalvi 1991]
- L-glutamate + H2O + NADP+ <=> 2-oxoglutarate + NH3 + NADPH + H+; Thermus thermophilus, Arabidopsis thaliana [Tomita 2019, Suzuki 2021]
- L-glutamate + H2O + poly(ethyleneglycol)-N6-(2-aminoethyl)-NADP+ <=> 2-oxoglutarate + NH3 + poly(ethyleneglycol)-N6-(2-aminoethyl)-NADPH + H+; Bos taurus [Ottolina 1990]
- L-glutamate + H2O + polyethylenglycol-N6-(2-aminoethyl)-NAD(P)+ -> 2-oxoglutarate + NH3 + polyethylenglycol-N6-(2-aminoethyl)-NAD(P)H; Bos taurus [Ottolina 1990]
- L-glutamate + NAD+ + H2O -> 2-oxoglutarate + NADH + NH3; Homo sapiens [Yoon 2004, Yoon 2002b]
- L-glutamate + NAD+ + H2O <=> 2-oxoglutarate + NADH + NH3; Rattus norvegicus [Islam 2010]
- L-glutamate + NADP+ + H2O <=> 2-oxoglutarate + NADPH + NH3; Pyrococcus horikoshii [Wang 2003]
- norvaline + H2O + NAD(P)+ -> 2-oxopentanoate + NH3 + NAD(P)H; Bos taurus [Smith 1975, Rife 1980]
- norvaline + H2O + NADP+ <=> 2-oxovalerate + NH3 + NADPH (activity is 20% of that observed in the presence of 2-oxoglutarate and L-glutamate); Saccharolobus solfataricus [Consalvi 1991]
- oxaloacetate + NH3 + NADH + H+ <=> L-aspartate + H2O + NAD+; Pyrococcus [Rahman 1998]
- valine + H2O + NADP+ -> 2-oxovalerate + NH3 + NADPH (3% of activity with L-glutamate); Bacteroides fragilis [Yamamoto 1987a]

References:
[Smith 1975] Smith, E.L.; Austen, B.M.; Blumenthal, K.M.; Nyc, J.F. Glutamate dehydrogenase (1975), The Enzymes, 3rd Ed. (Boyer, P. D. , ed. ), 11, 293-367.
[Olson 1952] Olson, J.A.; Anfinsen, C.B. The crystallization and characterization of L-glutamate acid dehydrogenase (1952), J. Biol. Chem., 197, 67-79.
[Tsenova 1972] Tsenova, E.N. Isolation and properties of glutamate dehydrogenase from pea chloroplasts (1972), Enzymologia, 43, 397-408.
[Silverstein 1974] Silverstein, E. Equilibrium kinetic study of bovine liver glutamate dehydrogenase at high pH (1974), Biochemistry, 13, 3750-3754.
[Di Prisco 1974] Di Prisco, G.; Garofano, F. Purification and some properties of glutamate dehydrogenase from ox liver nuclei (1974), Biochem. Biophys. Res. Commun., 58, 683-689.
[Hornby 1984] Hornby, D.P.; Aitchison, M.J.; Engel, P.C. The kinetic mechanism of ox liver glutamate dehydrogenase in the presence of the allosteric effector ADP. The oxidative deamination of L-glutamate (1984), Biochem. J., 223, 161-168.
[Tang 1992] Tang, M.Q.; Ando, S.; Yamada, S.; Hayashi, S. The trypsin-catalyzed activation of glutamate dehydrogenase purified from eel liver (1992), J. Biochem., 111, 655-661.
[Beattie 1984] Beattie, R.E.; Graham, L.D.; Griffin, T.O.; Tipton, K.F. Purification of NAD+-dependent dehydrogenases by affinity precipitation with adipo-N2,N2-dihydrazzidobis-(N6-carboxymethyl-NAD+) (bis-NAD+) (1984), Biochem. Soc. Trans., 12, 433.
[Arnold 1971] Arnold, H.; Maier, K.P. Glutamate dehydrogenase from rat liver (1971), Biochim. Biophys. Acta, 251, 133-140.
[Piszkiewicz 1971] Piszkiewicz, D.; Smith, E.L. Bovine liver glutamate dehydrogenase. Equilibria and kinetics of inactivation by pyridoxal (1971), Biochemistry, 10, 4538-4544.
[Nemat-Gorgani 1977] Nemat-Gorgani, M.; Dodd, G. The interaction of phospholipid membranes and detergents with glutamate dehydrogenase (1977), Eur. J. Biochem., 74, 129-137.
[Di Prisco 1975] Di Prisco, G. Effect of pH and ionic strength on the catalytic and allosteric properties of native and chemically modified ox liver mitochondrial glutamate dehydrogenase (1975), Arch. Biochem. Biophys., 171, 604-612.
[Ehmke 1976] Ehmke, A.; Hartmann, T. Properties of glutamate dehydrogenase from Lemna minor (1976), Phytochemistry, 15, 1611-1617.
[Langridge 1977] Langridge, W.H.R.; Komuniecki, P.; DeToma, F.J. Isolation and regulatory properties of two glutamate dehydrogenases from the cellular slime mold Dictyostelium discoideum (1977), Arch. Biochem. Biophys., 178, 581-587.
[Veronese 1976] Veronese, F.M.; Bevilacqua, R.; Boccu, E.; Brown, D.M. Purification, characteristics and sequence of a peptide containing an essential lysine residue (1976), Biochim. Biophys. Acta, 445, 1-13.
[Mc Kenzie 1981a] Mc Kenzie, E.A.; Copeland, L.; Lees, E.M. Glutamate dehydrogenase activity in developing soybean seed: kinetic properties of three forms of the enzyme (1981), Arch. Biochem. Biophys., 212, 298-305.
[Mc Kenzie 1981b] Mc Kenzie, E.A.; Lees, E.M. Glutamate dehydrogenase activity in developing soybean seed: isolation and characterization of three forms of the enzyme (1981), Arch. Biochem. Biophys., 212, 290-297.
[Engelhardt 1978] Engelhardt, H.; Klemme, J.H. Characterization of an allosteric, nucleotide-unspecific glutamate dehydrogenase from Rhodopseudomonas sphaeroides (1978), FEMS Microbiol. Lett., 3, 287-290.
[Kimura 1977] Kimura, K.; Miyakawa, A.; Imai, T.; Sasakawa, T. Glutamate dehydrogenase from Bacillus subtilis PCI 219. I. Purification and properties (1977), J. Biochem., 81, 467-476.
[Electricwala 1979] Electricwala, A.H.; Dickinson, F.M. Kinetic studies of dogfish liver glutamate dehydrogenase (1979), Biochem. J., 177, 449-459.
[Rife 1980] Rife, J.E.; Cleland, W.W. Kinetic mechanism of glutamate dehydrogenase (1980), Biochemistry, 19, 2321-2328.
[Graham 1985] Graham, L.D.; Griffin, T.O.; Beatty, R.E.; McCarthy, A.D.; Tipton, K.F. Purification of liver glutamate dehydrogenase by affinity precipitation and studies on its denaturation (1985), Biochim. Biophys. Acta, 828, 266-269.
[McCarthy 1985] McCarthy, A.D.; Tipton, K.F. Ox glutamate dehydrogenase. Comparison of the kinetic properties of native and proteolysed preparations (1985), Biochem. J., 230, 95-99.
[Maulik 1986] Maulik, P.; Ghosh, S. NADPH/NADH-dependent cold-labile glutamate dehydrogenase in Azospirillum brasilense. Purification and properties (1986), Eur. J. Biochem., 155, 595-602.
[Kim 1990] Kim, H.; Haley, B.E. Synthesis and properties of 2-azido-NAD+. A study of interaction with glutamate dehydrogenase (1990), J. Biol. Chem., 265, 3636-3641.
[Ottolina 1990] Ottolina, G.; Carrea, G.; Riva, S. Coenzymatic properties of low molecular-weight and macromolecular N6-derivatives of NAD+ and NADP+ with dehydrogenases of interest for organic synthesis (1990), Enzyme Microb. Technol., 12, 596-602.
[Yamamoto 1987a] Yamamoto, I.; Abe, A.; Ishimoto, M. Properties of glutamate dehydrogenase purified from Bacteroides fragilis (1987), J. Biochem., 101, 1391-1397.
[Yamamoto 1987b] Yamamoto, I.; Saito, H.; Ishimoto, M. Comparison of properties of glutamate dehydrogenases in members of the Bacteroides fragilis group (1987), J. Gen. Appl. Microbiol., 33, 429-436.
[Saito 1988] Saito, H.; Yamamoto, I.; Ishimoto, M. Reversible inactivation of glutamate dehydrogenase in Bacteroides fragilis: purification and characterization of high activity- and low activity-enzymes (1988), J. Gen. Appl. Microbiol., 34, 377-385.
[Schinkinger 1991] Schinkinger, M.F.; Redl, B.; Stöffler, G. Purification and properties of an extreme thermostable glutamate dehydrogenase from the archaebacterium Sulfolobus solfataricus (1991), Biochim. Biophys. Acta, 1073, 142-148.
[Moyano 1992] Moyano, E.; Cardenas, J.; Munoz-Blanco, J. Purification and properties of three NAD(P)+ isozymes of L-glutamate dehydrogenase of Chlamydomonas reinhardtii (1992), Biochim. Biophys. Acta, 1119, 63-68.
[Robb 1992] Robb, F.T.; Park, J.B.; Adams, M.W.W. Characterization of an extremely thermostable glutamate dehydrogenase: a key enzyme in the primary metabolism of the hyperthermophilic archaebacterium, Pyrococcus furiosus (1992), Biochim. Biophys. Acta, 1120, 267-272.
[Lee 1974] Lee, A.R.; Balinsky, J.B. A kinetic study of glutamate dehydrogenase from xenopus laevis (1974), Int. J. Biochem., 5, 795-805.
[Teller 1988] Teller, J.K. Purification and some properties of glutamate dehydrogenase from the mealworm fat body (1988), Insect Biochem., 18, 101-106.
[Rajas 1993] Rajas, F.; Rousset, B. A membrane-bound form of glutamate dehydrogenase possesses an ATP-dependent high-affinity microtubule-binding activity (1993), Biochem. J., 295, 447-455.
[DiRuggiero 1993] DiRuggiero, J.; Robb, F.T.; Jagus, R.; Klump, H.H.; Borges, K.M.; Kessel, M.; Mai, X.; Adams, M.W.W. Characterization, cloning, and in vitro expression of the extremely thermostable glutamate dehydrogenase from the hyperthermophilic archaeon, ES4 (1993), J. Biol. Chem., 268, 17767-17774.
[Shoemaker 1993] Shoemaker, M.T.; Haley, B.E. Identification of a guanine binding domain peptide of the GTP binding site of glutamate dehydrogenase: Isolation with metal-chelate affinity chromatography (1993), Biochemistry, 32, 1883-1890.
[Diruggiero 1995] Diruggiero, J.; Robb, F.T. Expression and in vitro assembly of recombinant glutamate dehydrogenase from the hyperthermophilic archaeon Pyrococcus furiosus (1995), Appl. Environ. Microbiol., 61, 159-164.
[Heeschen 1997] Heeschen, V.; Gerendas, J.; Richter, C.P.; Rudolph, H. Glutamate dehydrogenase of Sphagnum (1997), Phytochemistry, 45, 881-887.
[Rahman 1998] Rahman, R.N.Z.A.; Fujiwara, S.; Takagi, M.; Imanaka, T. Sequence analysis of glutamate dehydrogenase (GDH) from the hyperthermophilic archaeon Pyrococcus sp. KOD1 and comparison of the enzymic characteristics of native and recombinant GDHs (1998), Mol. Gen. Genet., 257, 338-347.
[Choi 1999] Choi, S.Y.; Hong, J.W.; Song, M.S.; Jeon, S.G.; Bahn, J.H.; Lee, B.R.; Ahn, J.Y.; Cho, S.W. Different antigenic reactivities of bovine brain glutamate dehydrogenase isoproteins (1999), J. Neurochem., 72, 2162-2169.
[Lee 1999] Lee, W.K.; Shin, S.; Cho, S.S.; Park, J.S. Purification and characterization of glutamate dehydrogenase as another isoprotein binding to the membrane of rough endoplasmic reticulum (1999), J. Cell. Biochem., 76, 244-253.
[Ahn 2000] Ahn, J.Y.; Lee, K.S.; Choi, S.Y.; Cho, S.W. Regulatory properties of glutamate dehydrogenase from Sulfolobus solfataricus (2000), Mol. Cells, 10, 25-31.
[Thatcher 2001] Thatcher, B.J.; Storey, K.B. Glutamate dehydrogenase from liver of euthermic and hibernating Richardson's ground squirrels: Evidence for two distinct enzyme forms (2001), Biochem. Cell Biol., 79, 11-19.
[Fang 2002] Fang, J.; Hsu, B.Y.L.; MacMullen, C.M.; Poncz, M.; Smith, T.J.; Stanley, C.A. Expression, purification and characterization of human glutamate dehydrogenase (GDH) allosteric regulatory mutations (2002), Biochem. J., 363, 81-87.
[Wang 2003] Wang, S.; Feng, Y.; Zhang, Z.; Zheng, B.; Li, N.; Cao, S.; Matsui, I.; Kosugi, Y. Heat effect on the structure and activity of the recombinant glutamate dehydrogenase from a hyperthermophilic archaeon (2003), Arch. Biochem. Biophys., 411, 56-62.
[Yoon 2002a] Yoon, H.Y.; Lee, E.Y.; Cho, S.W. Cassette mutagenesis and photoaffinity labeling of adenine binding domain of ADP regulatory site within human glutamate dehydrogenase (2002), Biochemistry, 41, 6817-6823.
[Yoon 2004] Yoon, H.Y.; Cho, E.H.; Yang, S.J.; Lee, H.J.; Huh, J.W.; Choi, M.M.; Cho, S.W. Reactive amino acid residues involved in glutamate-binding of human glutamate dehydrogenase isozymes (2004), Biochimie, 86, 261-267.
[Yang 2003] Yang, S.J.; Huh, J.W.; Lee, J.E.; Choi, S.Y.; Kim, T.U.; Cho, S.W. Inactivation of human glutamate dehydrogenase by aluminum (2003), Cell. Mol. Life Sci., 60, 2538-2546.
[Jang 2003] Jang, S.H.; Kim, A.Y.; Bahn, J.H.; Eum, W.S.; Kim, D.W.; Park, J.; Lee, K.S.; Kang, T.C.; Won, M.H.; Kang, J.H.; Kwon, O.S.; Yoon, H.Y.; Lee, E.Y.; Cho, S.W.; Choi, S.Y. Human glutamate dehydrogenase is immunologically distinct from other mammalian orthologues (2003), Exp. Mol. Med., 35, 249-256.
[Lee 2003] Lee, E.Y.; Huh, J.W.; Yang, S.J.; Choi, S.Y.; Cho, S.W.; Choi, H.J. Histidine 454 plays an important role in polymerization of human glutamate dehydrogenase (2003), FEBS Lett., 540, 163-166.
[Yang 2004] Yang, S.J.; Huh, J.W.; Hong, H.N.; Kim, T.U.; Cho, S.W. Important role of Ser443 in different thermal stability of human glutamate dehydrogenase isozymes (2004), FEBS Lett., 562, 59-64.
[Bonete 2003] Bonete, M.J.; Perez-Pomares, F.; Diaz, S.; Ferrer, J.; Oren, A. Occurrence of two different glutamate dehydrogenase activities in the halophilic bacterium Salinibacter ruber (2003), FEMS Microbiol. Lett., 226, 181-186.
[Kim 2003] Kim, D.W.; Eum, W.S.; Jang, S.H.; Yoon, C.S.; Kim, Y.H.; Choi, S.H.; Choi, H.S.; Kim, S.Y.; Kwon, H.Y.; Kang, J.H.; Kwon, O.s.; Cho, S.w.; Park, J.; Choi, S.Y. Molecular gene cloning, expression, and characterization of bovine brain glutamate dehydrogenase (2003), J. Biochem. Mol. Biol., 36, 545-551.
[Zaganas 2002a] Zaganas, I.; Plaitakis, A. Single amino acid substitution (G456A) in the vicinity of the GTP binding domain of human housekeeping glutamate dehydrogenase markedly attenuates GTP inhibition and abolishes the cooperative behavior of the enzyme (2002), J. Biol. Chem., 277, 26422-26428.
[Yoon 2002b] Yoon, H.Y.; Cho, E.H.; Kwon, H.Y.; Choi, S.Y.; Cho, S.W. Importance of glutamate 279 for the coenzyme binding of human glutamate dehydrogenase (2002), J. Biol. Chem., 277, 41448-41454.
[Zaganas 2002b] Zaganas, I.; Spanaki, C.; Karpusas, M.; Plaitakis, A. Substitution of Ser for Arg-443 in the regulatory domain of human housekeeping (GLUD1) glutamate dehydrogenase virtually abolishes basal activity and markedly alters the activation of the enzyme by ADP and L-leucine (2002), J. Biol. Chem., 277, 46552-46558.
[Zhang 2004] Zhang, X.; Vincent, A.S.; Halliwell, B.; Wong, K.P. A mechanism of sulfite neurotoxicity: direct inhibition of glutamate dehydrogenase (2004), J. Biol. Chem., 279, 43035-43045.
[Plaitakis 2003] Plaitakis, A.; Spanaki, C.; Mastorodemos, V.; Zaganas, I. Study of structure-function relationships in human glutamate dehydrogenases reveals novel molecular mechanisms for the regulation of the nerve tissue-specific (GLUD2) isoenzyme (2003), Neurochem. Int., 43, 401-410.
[Forde 2005] Forde, J.; Oakey, L.; Jennings, L.; Mulcahy, P. Fundamental differences in bioaffinity of amino acid dehydrogenases for N6- and S6-linked immobilized cofactors using kinetic-based enzyme-capture strategies (2005), Anal. Biochem., 338, 102-112.
[Choi 2005] Choi, M.M.; Huh, J.W.; Yang, S.J.; Cho, E.H.; Choi, S.Y.; Cho, S.W. Identification of ADP-ribosylation site in human glutamate dehydrogenase isozymes (2005), FEBS Lett., 579, 4125-4130.
[Yang 2005] Yang, S.J.; Cho, E.H.; Choi, M.M.; Lee, H.J.; Huh, J.W.; Choi, S.Y.; Cho, S.W. Critical role of the cysteine 323 residue in the catalytic activity of human glutamate dehydrogenase isozymes (2005), Mol. Cell, 19, 97-103.
[Consalvi 1993] Consalvi, V.; Chiaraluce, R.; Politi, L.; Pasquo, A.; De Rosa, M.; Scandurra, R. Glutamate dehydrogenase from the thermoacidophilic archaebacterium Sulfolobus solfataricus: studies on thermal and guanidine-dependent inactivation. (1993), Biochim. Biophys. Acta, 1202, 207-215.
[Consalvi 1991] Consalvi, V.; Chiaraluce, R.; Politi, L.; Gambacorta, A.; De Rosa, M.; Scandurra, R. Glutamate dehydrogenase from the thermoacidophilic archaebacterium Sulfolobus solfataricus. (1991), Eur. J. Biochem., 196, 459-467.
[Kravos 2008] Kravos, M.; Malesic, I. Kinetics and isoforms of serum glutamate dehydrogenase in alcoholics (2008), Alcohol Alcohol., 43, 281-286.
[Bolivar 2008] Bolivar, J.M.; Cava, F.; Mateo, C.; Rocha-Martin, J.; Guisan, J.M.; Berenguer, J.; Fernandez-Lafuente, R. Immobilization-stabilization of a new recombinant glutamate dehydrogenase from Thermus thermophilus (2008), Appl. Microbiol. Biotechnol., 80, 49-58.
[Choi 2008] Choi, M.M.; Hwang, E.Y.; Kim, E.A.; Huh, J.W.; Cho, S.W. Identification of amino acid residues responsible for different GTP preferences of human glutamate dehydrogenase isozymes (2008), Biochem. Biophys. Res. Commun., 368, 742-747.
[Hamelin 2007] Hamelin, M.; Mary, J.; Vostry, M.; Friguet, B.; Bakala, H. Glycation damage targets glutamate dehydrogenase in the rat liver mitochondrial matrix during aging (2007), FEBS J., 274, 5949-5961.
[Choi 2007a] Choi, M.M.; Kim, E.A.; Choi, S.Y.; Kim, T.U.; Cho, S.W.; Yang, S.J. Inhibitory properties of nerve-specific human glutamate dehydrogenase isozyme by chloroquine (2007), J. Biochem. Mol. Biol., 40, 1077-1082.
[Choi 2007b] Choi, M.M.; Kim, E.A.; Yang, S.J.; Choi, S.Y.; Cho, S.W.; Huh, J.W. Amino acid changes within antenna helix are responsible for different regulatory preferences of human glutamate dehydrogenase isozymes (2007), J. Biol. Chem., 282, 19510-19517.
[Kanavouras 2007] Kanavouras, K.; Mastorodemos, V.; Borompokas, N.; Spanaki, C.; Plaitakis, A. Properties and molecular evolution of human GLUD2 (neural and testicular tissue-specific) glutamate dehydrogenase (2007), J. Neurosci. Res., 85, 1101-1109.
[Carrigan 2008] Carrigan, J.B.; Engel, P.C. The structural basis of proteolytic activation of bovine glutamate dehydrogenase (2008), Protein Sci., 17, 1346-1353.
[Bahi-Buisson 2008] Bahi-Buisson, N.; El Sabbagh, S.; Soufflet, C.; Escande, F.; Boddaert, N.; Valayannopoulos, V.; Bellane-Chantelot, C.; Lascelles, K.; Dulac, O.; Plouin, P.; de Lonlay, P. Myoclonic absence epilepsy with photosensitivity and a gain of function mutation in glutamate dehydrogenase (2008), Seizure, 17, 658-664.
[Islam 2010] Islam, M.M.; Nautiyal, M.; Wynn, R.M.; Mobley, J.A.; Chuang, D.T.; Hutson, S.M. The branched chain amino acid (BCAA) metabolon: Interaction of glutamate dehydrogenase with the mitochondrial branched chain aminotransferase (BCATm) (2010), J. Biol. Chem., 285, 265-276.
[Kanavouras 2009] Kanavouras, K.; Borompokas, N.; Latsoudis, H.; Stagourakis, A.; Zaganas, I.; Plaitakis, A. Mutations in human GLUD2 glutamate dehydrogenase affecting basal activity and regulation (2009), J. Neurochem., 109 Suppl 1, 167-173.
[Zaganas 2009] Zaganas, I.; Kanavouras, K.; Mastorodemos, V.; Latsoudis, H.; Spanaki, C.; Plaitakis, A. The human GLUD2 glutamate dehydrogenase: localization and functional aspects (2009), Neurochem. Int., 55, 52-63.
[Bao 2009] Bao, X.; Pal, R.; Hascup, K.N.; Wang, Y.; Wang, W.T.; Xu, W.; Hui, D.; Agbas, A.; Wang, X.; Michaelis, M.L.; Choi, I.Y.; Belousov, A.B.; Gerhardt, G.A.; Michaelis, E.K. Transgenic expression of Glud1 (glutamate dehydrogenase 1) in neurons: in vivo model of enhanced glutamate release, altered synaptic plasticity, and selective neuronal vulnerability (2009), J. Neurosci., 29, 13929-13944.
[Klump 1992] Klump, H.; Di Ruggiero, J.; Kessel, M.; Park, J.B.; Adams, M.W.; Robb, F.T. Glutamate dehydrogenase from the hyperthermophile Pyrococcus furiosus. Thermal denaturation and activation (1992), J. Biol. Chem., 267, 22681-22685.
[Abd Rahman 1997] Abd Rahman, R.N.; Fujiwara, S.; Takagi, M.; Kanaya, S.; Imanaka, T. Effect of heat treatment on proper oligomeric structure formation of thermostable glutamate dehydrogenase from a hyperthermophilic archaeon (1997), Biochem. Biophys. Res. Commun., 241, 646-652.
[Amenabar 2012] Amenabar, M.J.; Blamey, J.M. Purification and characterization of a thermostable glutamate dehydrogenase from a thermophilic bacterium isolated from a sterilization drying oven (2012), BMB Rep., 45, 91-95.
[Umair 2012] Umair, S.; Knight, J.S.; Patchett, M.L.; Bland, R.J.; Simpson, H.V. Nucleotide allosteric regulation of the glutamate dehydrogenases of Teladorsagia circumcincta and Haemonchus contortus (2012), Comp. Biochem. Physiol. B, 161, 255-260.
[Tomita 2011] Tomita, T.; Kuzuyama, T.; Nishiyama, M. Structural basis for leucine-induced allosteric activation of glutamate dehydrogenase (2011), J. Biol. Chem., 286, 37406-37413.
[BRENDA reference 725866] BRENDA reference 725866 
[Treberg 2010] Treberg, J.R.; Brosnan, M.E.; Brosnan, J.T. The simultaneous determination of NAD(H) and NADP(H) utilization by glutamate dehydrogenase (2010), Mol. Cell. Biochem., 344, 253-259.
[Britton 1995] Britton, K.; Baker, P.; Borges, K.; Engel, P.; Pasquo, A.; Rice, D.; Robb, F.; Scandurra, R.; Stillman, T.; Yip, K. Insights into thermal stability from a comparison of the glutamate dehydrogenases from Pyrococcus furiosus and Thermococcus litoralis (1995), Eur. J. Biochem., 229, 688-695 .
[Lee 2002] Lee, M.; González, J.; Robb, F. Extremely thermostable glutamate dehydrogenase (GDH) from the freshwater archaeon Thermococcus waiotapuensis Cloning and comparison with two marine hyperthermophilic GDHs (2002), Extremophiles, 6, 151-159 .
[Adams 2001] Adams, M.; Holden, J.; Menon, A.; Schut, G.; Grunden, A.; Hou, C.; Hutchins, A.; Jenney F.E., J.; Kim, C.; Ma, K.; Pan, G.; Roy, R.; Sapra, R.; Story, S.; Verhagen, M. Key role for sulfur in peptide metabolism and in regulation of three hydrogenases in the hyperthermophilic archaeon Pyrococcus furiosus (2001), J. Bacteriol., 183, 716-724 .
[Tomita 2019] Tomita, T.; Matsushita, H.; Yoshida, A.; Kosono, S.; Yoshida, M.; Kuzuyama, T.; Nishiyama, M. Glutamate dehydrogenase from Thermus thermophilus is activated by AMP and leucine as a complex with catalytically inactive adenine phosphoribosyltransferase homolog (2019), J. Bacteriol., 201, e00710-18 .
[Suzuki 2021] Suzuki, A. Glutamate synthase and amino acid synthesis in higher plants (2021), Adv. Bot. Res., 100, 129 .
[Plaitakis 2017] Plaitakis, A.; Kalef-Ezra, E.; Kotzamani, D.; Zaganas, I.; Spanaki, C. The glutamate dehydrogenase pathway and its roles in cell and tissue biology in health and disease (2017), Biology, 6, 11 .
[Dimovasili 2021] Dimovasili, C.; Fadouloglou, V.E.; Kefala, A.; Providaki, M.; Kotsifaki, D.; Kanavouras, K.; Sarrou, I.; Plaitakis, A.; Zaganas, I.; Kokkinidis, M. Crystal structure of glutamate dehydrogenase 2, a positively selected novel human enzyme involved in brain biology and cancer pathophysiology (2021), J. Neurochem., 157, 802-815 .